HOXC11: pathway-derived functional interactions
Reactome functional interaction network. Organism: Homo sapiens.

HOXC11 acts on [expression control] LCT.
HOXC11 acts on and is inhibited (-) by [activation, inhibition] FOXC1, FOXC2, ROBO2, SLIT2.
HOXC11 is acted on by [expression control] CTBP2, TCF12.
HOXC11 is functionally linked, without direction, to [same complex, shared input] EYA1, PAX2.
HOXC11 is functionally linked, without direction, to [same reaction] ITGA8, ITGB1, NPNT, SIX1, WNT11.